An enzyme

[Reaction]
  2-hydroxy-1,2-diphenylethanone = 2 benzaldehyde

[Reactions in KEGG]
  Benzoin <=> 2 Benzaldehyde (R00027)

[Substrates]
  2-hydroxy-1,2-diphenylethanone

[Products]
  benzaldehyde

Name of this enzyme: benzoin aldolase
EC 4.1.2.38
Class: Lyases > Carbon-carbon lyases > Aldehyde-lyases
Systematic name: 2-hydroxy-1,2-diphenylethanone benzaldehyde-lyase (benzaldehyde-forming)
Also called: benzaldehyde lyase; 2-hydroxy-1,2-diphenylethanone benzaldehyde-lyase

[Comment]
  A thiamine-diphosphate protein.

[Orthologs]
  benzoin aldolase (bznB, K28959)

[History]
  EC 4.1.2.38 created 1992

[References]
  Gonzalez B and Vicuna R. Benzaldehyde lyase, a novel thiamine PPi-requiring enzyme, from Pseudomonas fluorescens biovar I. J Bacteriol 171:2401-5 (1989) PMID:2496105
